Relations of Homo sapiens TFAP2C in Comparative Toxicogenomics Database, through Pathway Commons
Gene-to-gene relations here were derived automatically, often by joining two papers through a shared chemical. They need not mean that one gene acts on the other.

TFAP2C controls expression of ESR1 [PMID 7891714, 9850080, 10497269, 19458056]; RERG [PMID 19458056].
TFAP2C has its expression controlled by NOG [PMID 27188386]; TGFB1 [PMID 30165855].
TFAP2C has its state changed by AQP7 [PMID 11972053, 32406909]; AQP9 [PMID 11972053, 19341753, 32406909]; AS3MT [PMID 28537708, 32406909]; CES1 [PMID 18499340, 19458056]; CTSL [PMID 23968587, 32406909]; GSTO1 [PMID 16930657, 32406909]; PNP [PMID 12928150, 19248796, 32406909]; SLCO1B1 [PMID 16479312, 32406909].
TFAP2C is affected by 17beta-estradiol [PMID 19484750, 21826169, 23557687, 26865669, 27592001, 28711546 and 2 more]; 5-aza-2'-deoxycytidine [PMID 16367923, 19458056, 23300844]; Aflatoxin B2 alpha [PMID 30157460]; Arsenic Trioxide [PMID 15761015]; Enterolactone [PMID 19167446]; Indeno[1,2,3-cd]pyrene [PMID 32251684]; Resveratrol [PMID 16488535, 23557933]; Zinc deficiency [PMID 18593933]; aflatoxin B1 [PMID 30157460]; amiodarone [PMID 19774075]; arsenite(3-) [PMID 23974009, 32406909]; belinostat [PMID 26272509, 27188386]; benzo[a]pyrene [PMID 27901495, 30157460]; benzo[e]pyrene [PMID 30157460]; bisphenol A [PMID 21786754, 21826169, 23557687, 25181051, 29275510]; carbamazepine [PMID 25979313]; chromium atom [PMID 21437242]; cisplatin [PMID 23300844]; clomiphene [PMID 26865669]; coumestrol [PMID 19167446]; crocidolite asbestos [PMID 18687144, 19446018, 29523930]; cylindrospermopsin [PMID 24921660]; diethylstilbestrol [PMID 26865669]; dorsomorphin [PMID 27188386]; entinostat [PMID 26272509, 27188386].
TFAP2C is affected by estrone [PMID 26865669]; fonofos [PMID 22847954]; fulvestrant [PMID 26865669]; genistein [PMID 23160963, 26865669]; hexadecanoic acid [PMID 28073184]; hexestrol [PMID 26865669]; hydrogen peroxide [PMID 20044591]; mercury dibromide [PMID 27188386]; mestranol [PMID 26865669]; methapyrilene [PMID 30157460]; methylisothiazolinone [PMID 31629900]; methylmercury chloride [PMID 23103053, 23179753, 26272509, 27188386, 28001369]; nickel sulfate [PMID 22714537]; paclitaxel [PMID 19682730]; panobinostat [PMID 26272509, 27188386]; paracetamol [PMID 29665328]; parathion [PMID 22847954]; picene [PMID 32251684]; potassium chromate [PMID 22714537]; raloxifene hydrochloride [PMID 26865669]; silicon dioxide [PMID 25351596]; temozolomide [PMID 31758290]; terbufos [PMID 22847954]; trichostatin A [PMID 19458056, 24935251, 26272509, 27188386]; valproic acid [PMID 23179753, 24383497, 24935251, 25979313, 26272509, 27188386].
TFAP2C is affected by vorinostat [PMID 26272509, 27188386].
TFAP2C is in a complex with ESR1; G3BP1.